Grik4 (MGI:MGI:95817)
Organism: Mus musculus
Type: Gene Ontology causal activity model

Annotated activities:
- Grik4 has protein binding; input Grik5; occurs in hippocampus CA3 [physical interaction: PMID 12954862]
- Grik4 has protein binding; input Grik2; occurs in hippocampus CA3 [physical interaction: PMID 12954862]
- Grik4 has protein binding; input Neto1; occurs in brain [physical interaction: PMID 21734292]
Other statements:
- Grik4 (located in membrane (part of hippocampus CA3)) [direct assay: PMID 12954862]
- Grik4 (located in postsynaptic membrane (part of hippocampus CA3; part of pyramidal neuron)) [direct assay: PMID 12954862]
- Grik4 (located in presynaptic membrane (part of glutamatergic neuron; part of hippocampus CA3)) [direct assay: PMID 12954862]
- Grik4 (located in synapse) [direct assay: PMID 21734292]
- Grik4 (part of kainate selective glutamate receptor complex (part of hippocampus CA3)) [physical interaction: PMID 12954862]